CENP-A recruiting complex
Organism: Schizosaccharomyces pombe 972h-
Complex Portal accession: CPX-26413
Also called: MIS18 complex

Ensures the integrity of mitotic spindles by playing a role in the loading of kinetochore factors mis6/CENP-I (P87227) and cnp1/CENP-A (Q9Y812). CENP-A-containing nucleosomes have the ability to bind inner kinetochore proteins, such as cnp3/ CENP-C (Q9USR9) and mis15/CENP-N (Q9C0W0), initiating kinetochore formation.

Properties: Two mis16-mis19 dimers binds to a mis18 tetramer via the N terminus of mis19

Gene Ontology: CENP-A recruiting complex (GO:0098654); chromosome, centromeric region (GO:0000775); CENP-A containing chromatin assembly (GO:0034080)

Components:
1. mis19 (CENP-A recruiting complex protein mis19, UniProt O42995), 2 copies
2. mis16 (Histone acetyltransferase type B subunit 2, UniProt O94244), 2 copies
3. mis20 (CENP-A recruiting complex protein mis20, UniProt O94682)
4. mis18 (Kinetochore protein mis18, UniProt Q9P802), 4 copies

PDB structures: 5WJC
Evidence: biological system reconstruction evidence based on inference from background scientific knowledge used in manual assertion (ECO:0005547)
References: PMID 31371524, PMID 24774534, PMID 29804820